Target: HAS3
Organism: Homo sapiens
Identifier: O00219
Protein name: Hyaluronan synthase 3

Regulation collected from pathway and interaction resources:
Small molecules without a cited paper, each acts on HAS3: 444795 [CancerDrugsDB]

Intercellular roles and location: intracellular, plasma membrane, transmembrane